NME2 (NME/NM23 nucleoside diphosphate kinase 2)
Homo sapiens, PhosphoSitePlus kinase-substrate dataset

Notation: residue and position, then seven residues on each side, with modifiable residues in lower case

Substrates (3):
- GNB1 (G protein subunit beta 1): H266 QELMTYShDNIICGI in WD40 (in vivo)
- KCNN4 (potassium calcium-activated channel subfamily N member 4): H358 FRQVRLKhRKLREQV in CaMBD (in vivo and in vitro)
- NME2 (NME/NM23 nucleoside diphosphate kinase 2): H118 QVGrNIIhGsDsVkS in NDK (in vitro)
